Organism: Homo sapiens

Complexes listed under this subunit:
- AGT, [this subunit] [PDB; PDB:4aph]
- [this subunit] x2 [PDB; PDB:8qfx, PDB:7z6z, PDB:6en5, PDB:9h1a, PDB:4ufa, PDB:9gbs, PDB:3nxq, PDB:6tt3]

Subunit: ACE